Organism: Homo sapiens
Source: PhosphoSitePlus regulatory sites

Modified sites with a known effect (10):
- K132 ubiquitylation: GITHRDIkPENLLLD | domain Pkinase | function: molecular association, regulation; enzymatic activity, inhibited; intracellular localization; phosphorylation; enzymatic activity, induced | process: chromatin organization, altered; apoptosis, inhibited | other binding: DNA (induced) | PMID 23533280; 29735693; 32357935
- S280 phosphorylation: AKRPRVTsGGVSESP | function: protein degradation; molecular association, regulation; intracellular localization; enzymatic activity, inhibited; enzymatic activity, induced | process: cell cycle regulation; carcinogenesis, induced; DNA repair, inhibited | PMID 15107605; 15710331; 22357623; 23108403
- S286 phosphorylation: TSGGVSEsPSGFSKH | function: intracellular localization | process: cell cycle regulation | PMID 18983824; 21907702
- S296 phosphorylation: GFSKHIQsNLDFSPV | function: activity, induced; molecular association, regulation; intracellular localization; enzymatic activity, induced | process: cell cycle regulation; carcinogenesis, induced; transcription, induced; signaling pathway regulation; cell growth, induced; apoptosis, inhibited; transcription, inhibited; cell growth, altered | protein binding: 14-3-3 gamma (induced); claspin (induced); CDC25A (induced) | PMID 15707391; 17976513; 20639859; 24240236; 26140595; 30573684; 31209037; 31597105; 32076484; 33414171; 33591599; 34508175; 34773074; 37023702
- S301 phosphorylation: IQSNLDFsPVNSASS | function: intracellular localization | process: cell cycle regulation | PMID 18983824; 21907702
- S317 phosphorylation: ENVKYSSsQPEPRTG | function: protein stabilization; molecular association, regulation; enzymatic activity, inhibited; phosphorylation; enzymatic activity, induced | process: cell cycle regulation; DNA repair, induced; carcinogenesis, induced; apoptosis, inhibited; signaling pathway regulation | protein binding: claspin (induced) | other binding: DNA (induced) | PMID 11390642; 12588868; 15707391; 16963448; 18272544; 19091954; 21907702; 23454898; 24240236; 24632611; 24876101; 26082189; 26658951; 31591366; 32076484; 32357935; 33503415; 34385259; 35740300; 36781846
- S345 phosphorylation: LVQGISFsQPTCPDH | function: protein degradation; protein stabilization; molecular association, regulation; phosphorylation; enzymatic activity, induced; activity, induced; ubiquitination; intracellular localization | process: cell cycle regulation; carcinogenesis, induced; apoptosis, altered; carcinogenesis, inhibited; apoptosis, induced; cell growth, inhibited; transcription, induced; transcription, altered; signaling pathway regulation; DNA repair, induced; cell growth, induced; apoptosis, inhibited; DNA repair, inhibited | protein binding: 14-3-3 sigma (induced); p53 (induced); claspin (induced); p21Cip1 (induced) | other binding: DNA (induced) | PMID 10859164; 11390642; 11896572; 12588868; 14729972; 15707391; 15870257; 16137618; 17940005; 19091954; 19111665; 20609246; 21907702; 23684611; 24240236; 24639502; 24876101; 26082189; 27753536; 30001349; 30573684; 31209037; 31597105; 31928997; 32093423; 32357935; 32989256; 33216839; 33503415; 33692124; 33820915; 33851958; 33857133; 33863777; 34508175; 34509474; 34676045; 34711990; 35348191; 35413091; 35768646; 35951367; 36563124; 36781846
- T378 phosphorylation: QRLVKRMtRFFTKLD | function: protein degradation; enzymatic activity, induced | process: cell cycle regulation | PMID 30510197
- T382 phosphorylation: KRMTRFFtKLDADKS | function: protein degradation; enzymatic activity, induced | process: cell cycle regulation | PMID 30510197
- K436 ubiquitylation: NLLEMDDkILVDFRL | function: protein degradation | process: cell cycle regulation; carcinogenesis, inhibited; apoptosis, induced | PMID 19716789

Protein: CHEK1 (checkpoint kinase 1)
Protein type: EC 2.7.11.1; KINASE; Kinase, protein; Protein kinase, CAMK; Protein kinase, Ser/Thr (non-receptor); Tumor suppressor
UniProt: O14757
